A compound

Properties:
- Formula: C9H7N3S
- Exact mass: 189.0361
- Mol weight: 189.24

Classification:
- Pesticides > Pesticides > Fungicides > Others

The compound described above: Tricyclazole
KEGG compound C18492

Cross-references:
- CAS: 41814-78-2
- PubChem: 124489166
- PDB-CCD: BEA[PDBj]
